Curated chemical-gene interactions, Comparative Toxicogenomics Database
Organism: Salmo salar

Effects on cell and tissue processes:
- [Dichlorodiphenyl Dichloroethylene affects regulation of cellular amino acid metabolic process] which results in decreased abundance of the compound, in Hepatocytes, Cells, Cultured (PMID 29148584)
- [Glyphosate results in decreased regulation of cellular metabolic process] which results in decreased abundance of the compound, in Hepatocytes (PMID 35429611)

Compound: Formiminoglutamic Acid (MeSH D005565)
